4,4'-bis(2-sulfostyryl)biphenyl
Oncorhynchus mykiss, Comparative Toxicogenomics Database, MeSH C445860

Interactions in context:
- 4,4'-bis(2-sulfostyryl)biphenyl binds to and results in decreased activity of ESR1 protein (PMID 18348622)
